Pathway: pyridoxal 5'-phosphate biosynthesis
Organism: Francisella tularensis subsp. tularensis (strain WY96-3418)

Class: Cofactor biosynthesis

Member: Pyridoxal 5'-phosphate synthase subunit PdxS, gene pdxS (FTW_1554), UniProt A4IZB5, EC 4.3.3.6
  aldehydo-D-ribose 5-phosphate + D-glyceraldehyde 3-phosphate + L-glutamine = pyridoxal 5'-phosphate + L-glutamate + phosphate + 3 H2O + H(+) [RHEA:31507]
  Evidence for the pathway: by sequence model
Member: Pyridoxal 5'-phosphate synthase subunit PdxT, gene pdxT (FTW_1553), UniProt A4IZB4, EC 4.3.3.6, 3.5.1.2
  aldehydo-D-ribose 5-phosphate + D-glyceraldehyde 3-phosphate + L-glutamine = pyridoxal 5'-phosphate + L-glutamate + phosphate + 3 H2O + H(+) [RHEA:31507]
  L-glutamine + H2O = L-glutamate + NH4(+) [RHEA:15889]
  Evidence for the pathway: by sequence model
